Regulon: Zur regulon
Species: Burkholderia cepacia AMMD
Database: RegPrecise 3
Biological process: Zinc homeostasis
Effector: Zinc ion, (Zn2+)
Regulator family: FUR
Regulator locus tag: Bamb_2647
Regulog: Zur - Burkholderia
Regulator type: Transcription factor
Regulation mode: repressor
Size: 5 genes in 2 operons
Method: comparative genomics reconstruction; positions are relative to the first gene's start codon

Regulated operons:
- zur-znuA-znuC-znuB. Site: AGGGAGATACGTTATATCATCGC at -54 (score 6.3). Genes: zur (Bamb_2647): Zinc uptake regulation protein Zur; znuA (Bamb_2648): Zinc ABC transporter, periplasmic-binding protein ZnuA; znuC (Bamb_2649): Zinc ABC transporter, ATP-binding protein ZnuC; znuB (Bamb_2650): Zinc ABC transporter, inner membrane permease protein ZnuB.
- omr. Site: GAGATGATATAACATATCATTTC at -217 (score 5.8). Genes: omr (Bamb_3871): Predicted zinc-related TonB-dependent outer membrane transporter.
